MNXR153499: Fatty Acid Ligase AMP (mycolic acid)

Reaction: Cyclopropanated alpha meroacid AMP (2 cyclopropane rings) + acyl carrier protein = AMP + Cyclopropanated alpha meroacid ACP (2 cyclopropane rings)
Not balanced or not checked.
Compounds:
- Cyclopropanated alpha meroacid AMP (2 cyclopropane rings) (MNXM7219; biggM:meroacidcyc2AMP)
- acyl carrier protein (named as in the source reaction)
- AMP (MNXM728294; chebi:456215), C10H12N5O7P, charge -2, SMILES NC1=NC=NC2=C1N=CN2[C@@H]1O[C@H](COP(=O)([O-])[O-])[C@@H](O)[C@H]1O
- Cyclopropanated alpha meroacid ACP (2 cyclopropane rings) (MNXM92224; biggM:meroacidcyc2ACP)

The same reaction in each source database:
- BiGG FAMPL1 (Fatty Acid Ligase AMP (mycolic acid)): Acyl carrier protein + Cyclopropanated alpha meroacid AMP (2 cyclopropane rings) = AMP C10H12N5O7P + H+ + Cyclopropanated alpha meroacid ACP (2 cyclopropane rings)
